Relations of Homo sapiens PNPLA6 in Comparative Toxicogenomics Database, through Pathway Commons
Gene-to-gene relations here were derived automatically, often by joining two papers through a shared chemical. They need not mean that one gene acts on the other.

PNPLA6 catalyses a step that follows the step catalysed by GSTT1 [PMID 15935803, 20603202].
PNPLA6 catalyses a step that precedes the step catalysed by ABCB1 [PMID 11147995, 36336212]; ABCB4 [PMID 15696852, 36336212]; MPO [PMID 1666626, 20603202].
PNPLA6 changes the state of ALB [PMID 11334365, 20603202]; BID [PMID 20603202, 23776099]; CASP3 [PMID 20603202, 23776099]; CRP [PMID 16962105, 36336212]; IL1A [PMID 16522979, 20603202]; PTEN [PMID 15313215, 36336212]; PTK2 [PMID 20603202, 23776099]; TNF [PMID 16522979, 20603202].
PNPLA6 controls consumption of benzene [PMID 20603202].
PNPLA6 controls production of glycerylphosphorylcholine [PMID 36336212]; lysophosphatidylcholine [PMID 36336212]; phenol [PMID 20603202]; phosphatidylcholine(1+) [PMID 36336212].
PNPLA6 has its state changed by AQP7 [PMID 11972053, 32406909]; AQP9 [PMID 11972053, 19341753, 32406909]; AS3MT [PMID 28537708, 32406909]; CTSL [PMID 23968587, 32406909]; GSTO1 [PMID 16930657, 32406909]; PNP [PMID 12928150, 19248796, 32406909]; SLCO1B1 [PMID 16479312, 32406909].
PNPLA6 is affected by 3-isobutyl-1-methyl-7H-xanthine [PMID 20380879]; 9-(tetrahydrofuryl)adenine [PMID 20380879]; Arsenic [PMID 25304211]; Arsenic Trioxide [PMID 20458559]; CD437 [PMID 12958071]; Mipafox [PMID 2018554, 3714122, 7713347, 8211998, 8486913, 9268605 and 6 more]; N(alpha)-methyl-L-tryptophan [PMID 31054353]; N-[2-(4-bromocinnamylamino)ethyl]isoquinoline-5-sulfonamide [PMID 20380879]; Selenium [PMID 19244175]; aristolochic acid A [PMID 33212167]; arsenite(3-) [PMID 23974009, 32406909]; benzo[a]pyrene [PMID 27901495]; bisphenol A [PMID 31601247]; bucladesine [PMID 20380879]; cadmium dichloride [PMID 25596134]; caffeine [PMID 35688186]; chloroacetaldehyde [PMID 25596134]; cidofovir anhydrous [PMID 25596134]; clodronic acid [PMID 25596134]; colforsin daropate hydrochloride [PMID 20380879]; coumarin [PMID 35688186]; cycloheximide [PMID 20380879]; dichlorvos [PMID 7302988, 7344417, 7713347, 9268605, 9586870, 10509429 and 3 more]; dieldrin [PMID 31068361]; diisopropyl fluorophosphate [PMID 751791, 2018554, 7713347, 8381002, 9268605, 20382209 and 1 more].
PNPLA6 is affected by dioxygen [PMID 25596134]; diuron [PMID 35967413]; doxorubicin [PMID 29803840]; fulvestrant [PMID 31601247]; malaoxon [PMID 9268605]; methamidophos [PMID 1316117, 1781739, 2170085, 2238437, 2238440, 8211998 and 3 more]; nickel atom [PMID 25583101]; paracetamol [PMID 22230336]; paraoxon [PMID 9268605]; sodium dodecyl sulfate [PMID 31734321]; sunitinib [PMID 31533062]; temozolomide [PMID 31758290]; tert-butyl hydroperoxide [PMID 15336504]; testosterone [PMID 33359661]; trichlorfon [PMID 9268605, 10509429]; tris(2-butoxyethyl) phosphate [PMID 29024780]; valproic acid [PMID 29154799].
PNPLA6 is in a complex with G3BP1.